Operon: sigD to swrB operon
Species: Bacillus subtilis 168
Database: SubtiWiki

Genes in order:
1. sigD (BSU_16470): RNA polymerase sigma factor SigD
2. swrB (BSU_16480): unknown

Repressed by: codY, degU, spo0A
Sigma factor: sigA, sigD
Transcription elongation: sinR
Activated by: swrA
